Reaction catalysed:
- ferruginol + 2 reduced [NADPH--hemoprotein reductase] + 2 O2 = sugiol + 2 oxidized [NADPH--hemoprotein reductase] + 3 H2O + 2 H(+)
Rhea reactions: ferruginol + 2 reduced [NADPH--hemoprotein reductase] + 2 O2 = sugiol + 2 oxidized [NADPH--hemoprotein reductase] + 3 H2O + 2 H(+) (RHEA:55456); 11-hydroxyferruginol + 2 reduced [NADPH--hemoprotein reductase] + 2 O2 = 11-hydroxysugiol + 2 oxidized [NADPH--hemoprotein reductase] + 3 H2O + 2 H(+) (RHEA:55460)
Cofactors recorded on its proteins: heme (1)
Pathways recorded on its proteins:
- Secondary metabolite biosynthesis; terpenoid biosynthesis (1)

Swiss-Prot proteins (1 in 1 organisms):
- Salvia miltiorrhiza (Chinese sage): CYP76AH3 (A0A0Y0GRS3)

This is EC 1.14.14.65, sugiol synthase.
Other names: CYP76AH3
Class: Oxidoreductases (EC 1.-.-.-) > Acting on paired donors, with incorporation or reduction of molecular oxygen. The oxygen incorporated need not be derived from O2 (EC 1.14.-.-) > With reduced flavin or flavoprotein as one donor, and incorporation of one atom of oxygen (EC 1.14.14.-)
Comments:
- Isolated from the plant Salvia miltiorrhiza (danshen).
- The enzyme also oxidizes 11-hydroxyferruginol to 11-hydroxysugiol.
- It also oxidizes at C-12 of ferruginol (EC 1.14.14.60).
